Alkyl thiol
KEGG compound C00812

Properties:
* Formula: HSR

Reactions:
* S-Alkyl-L-cysteine + H2O <=> Alkyl thiol + Ammonia + Pyruvate (R02953, EC 4.4.1.13)

Comment:
* Generic compound in reaction hierarchy

Cross-references:
* PubChem: 4070
* ChEBI: 47908
